Pathway figure: NAD+synthesis pathways
Paper: Nicotinamide Riboside—The Current State of Research and Therapeutic Uses. Mario Mehmel, et al. Nutrients. 2020 Jun;12(6):1616. PMC7352172, F1
Automatic matches of the figure's words to Homo sapiens gene names (unchecked): CD38, NRK, NAMPT

Caption: NAD+synthesis pathways. The figure depicts NAD+ de novo pathway from tryptophan (Trp) through quinolinic acid (QA), Preiss–Handler pathway from nicotinic acid (NA) via nicotinic acid adenine dinucleotide (NAAD) and NAD synthetase (NADS), and “salvage pathways” from nicotinamide riboside (NR) and nicotinamide mononucleotide (NMN) via purine nucleoside phosphorylase (NP) and nicotinamide phosphoribosyltransferase (NAMPT) enzymes or nicotinamide ribose kinases (NRK) and NMN/NaMN adenylyltransferases (NMNAT), respectively.
